bmp1a (ZFIN:ZDB-GENE-060818-1)
Organism: Danio rerio
Type: Gene Ontology causal activity model

Annotated activities:
- bmp1a acts causally upstream of or within determination of ventral identity [mutant phenotype: PMID 16518392]
- bmp1a acts causally upstream of or within fin development [mutant phenotype: PMID 9007245]
- bmp1a acts causally upstream of or within skeletal system development [mutant phenotype: PMID 28884682]
- bmp1a acts causally upstream of or within collagen biosynthetic process [mutant phenotype: PMID 30082390]
- bmp1a acts causally upstream of or within dorsal/ventral pattern formation [genetic interaction: PMID 16824737]
- bmp1a acts causally upstream of or within ossification [mutant phenotype: PMID 22482805]
- bmp1a acts causally upstream of or within proteolysis [direct assay: PMID 16518392]
- bmp1a has peptidase activity [direct assay: PMID 16518392]
- bmp1a has protein binding; input szl [physical interaction: PMID 16518392]